# NPY1R
Type: protein
Organism: Homo sapiens
Identifier: P25929
Protein name: Neuropeptide Y receptor type 1

Curated causal relations that act on it:
NPY (Pro-neuropeptide Y) up-regulates NPY1R by binding.
  Evidence (PMID 9549761; Homo sapiens): Analogs of npy and pyy have been synthesized that contain a proline residue in position 34 of the molecule, i.e., [leu31, pro34]npy (fuhlendorff et al., 1990) or [pro34]pyy (grandt et al., 1994b), and are much more potent at y1 than y2receptors.